# fnr regulon

Organism: Escherichia coli str. K-12 substr. MG1655
Source: Abasy Atlas

Activated targets (185):
- pstS (b3728), phosphate ABC transporter - periplasmic binding protein: strong evidence
- emrY (b2367), EmrKY putative multidrug efflux transporter - membrane subunit: strong evidence
- aspA (b4139), AspA: weak evidence
- napC (b2202), periplasmic nitrate reductase, cytochrome c protein: strong evidence
- poxB (b0871), pyruvate oxidase monomer: strong evidence
- yecR (b1904), predicted protein: strong evidence
- dmsD (b1591), DMS reductase maturation protein: strong evidence
- emrK (b2368), EmrKY-TolC multidrug efflux transport system - membrane fusion protein: strong evidence
- dmsA (b0894), dimethyl sulfoxide reductase, chain A: strong evidence
- nirC (b3367), nitrite transporter NirC: strong evidence
- dmsC (b0896), dimethyl sulfoxide reductase, chain C: strong evidence
- frdA (b4154), fumarate reductase flavoprotein: weak evidence
- frdB (b4153), fumarate reductase iron-sulfur protein: weak evidence
- frdC (b4152), fumarate reductase membrane protein: weak evidence
- frdD (b4151), fumarate reductase membrane protein: weak evidence
- katG (b3942), hydroperoxidase I: weak evidence
- xdhC (b2868), xanthine dehydrogenase, Fe-S subunit: strong evidence
- napA (b2206), large subunit of periplasmic nitrate reductase, molybdoprotein: strong evidence
- moaD (b0784), molybdopterin synthase small subunit: weak evidence
- gcvP (b2903), glycine decarboxylase: strong evidence
- gcvT (b2905), aminomethyltransferase: strong evidence
- moaB (b0782), MoaB protein: weak evidence
- gcvH (b2904), glycine cleavage system H protein: strong evidence
- ybdZ (b4511), MbtH-like protein that enhances the catalytic function of EntF: weak evidence
- moaA (b0781), molybdopterin biosynthesis protein A: weak evidence
- hypE (b2730), hydrogenase maturation protein, carbamoyl dehydratase: strong evidence
- hypD (b2729), HypD, scaffold protein for assembly of the Fe-(CN)2CO cofactor: strong evidence
- hypC (b2728), HypC, protein involved in hydrogenase 3 maturation: strong evidence
- hypB (b2727), accessory protein for nickel incorporation into hydrogenase isoenzymes: strong evidence
- pstC (b3727), phosphate ABC transporter - membrane subunit: strong evidence
- aer (b3072), aerotaxis sensor receptor, flavoprotein: weak evidence
- nirD (b3366), nitrite reductase, small subunit: strong evidence
- pstA (b3726), phosphate ABC transporter - membrane subunit: strong evidence
- acrF (b3266), AcrEF-TolC multidrug efflux system - permease subunit: strong evidence
- dmsB (b0895), dimethyl sulfoxide reductase, chain B: strong evidence
- garR (b3125), tartronate semialdehyde reductase: strong evidence
- rplV (b3315), 50S ribosomal subunit protein L22: strong evidence
- rplW (b3318), 50S ribosomal subunit protein L23: strong evidence
- nirB (b3365), nitrite reductase, large subunit: strong evidence
- hlyE (b1182), hemolysin E: strong evidence
- rplD (b3319), 50S ribosomal subunit protein L4: strong evidence
- rplB (b3317), 50S ribosomal subunit protein L2: strong evidence
- rplC (b3320), 50S ribosomal subunit protein L3: strong evidence
- fepE (b0587), ferric enterobactin (enterochelin) transport: weak evidence
- iraM (b1160), inhibitor of σS proteolysis: weak evidence
- hcr (b0872), NADH oxidoreductase: strong evidence
- hcp (b0873), hybrid-cluster protein: strong evidence
- cheR (b1884), chemotaxis protein methyltransferase/chemotaxis protein methyltransferase/chemotaxis protein methyltransferase/chemotaxis protein methyltransferase/chemotaxis protein methyltransferase: strong evidence
- entF (b0586), apo-serine activating enzyme: weak evidence
- bcsZ (b3531), endo-1,4-D-glucanase: strong evidence
- cheZ (b1881), CheZ: strong evidence
- cheY (b1882), chemotaxis regulator transmitting signal to flagellar motor component: strong evidence
- bcsB (b3532), cellulose synthase, periplasmic subunit: strong evidence
- cheB (b1883), CheB: strong evidence
- ydhU (b1670), predicted cytochrome: strong evidence
- cydC (b0886), glutathione / L-cysteine efflux transporter - CydC subunit: weak evidence
- cydD (b0887), glutathione / L-cysteine efflux transporter - CydD subunit: weak evidence
- caiT (b0040), L-carnitine:gamma-butyrobetaine antiporter: weak evidence
- cysG (b3368), CysG: strong evidence
- ybdN (b0602), conserved protein: weak evidence
- dcuA (b4138), dicarboxylate transporter DcuA: weak evidence
- dcuB (b4123), dicarboxylate transporter DcuB: weak evidence
- dcuC (b0621), dicarboxylate transporter DcuC: weak evidence
- caiF (b0034), CaiF: weak evidence
- caiE (b0035), predicted acyl transferase: weak evidence
- caiD (b0036), crotonobetainyl-CoA hydratase: weak evidence
- caiC (b0037), carnitine-CoA ligase: weak evidence
- caiB (b0038), CaiB monomer: weak evidence
- caiA (b0039), crotonobetainyl-CoA reductase: weak evidence
- ccmE (b2197), membrane anchored periplasmic heme chaperone CcmE: strong evidence
- ccmD (b2198), protoheme IX ABC transporter - membrane subunit CcmD: strong evidence
- ccmF (b2196), cytochrome c-type biogenesis protein: strong evidence
- ccmA (b2201), protoheme IX ABC transporter - ATP binding subunit: strong evidence
- dcuR (b4124), DcuR transcriptional activator: strong evidence
- dcuS (b4125), DcuS sensory histidine kinase: strong evidence
- pstB (b3725), phosphate ABC transporter - ATP binding subunit: strong evidence
- nikD (b3479), nickel ABC transporter - ATP binding subunit: strong evidence
- fixX (b0044), putative ferredoxin possibly involved in anaerobic carnitine metabolism: weak evidence
- iraD (b4326), inhibitor of σS proteolysis: strong evidence
- upp (b2498), Upp: weak evidence
- fixC (b0043), flavoprotein (electron transport), possibly involved in anaerobic carnitine metabolism: weak evidence
- fixB (b0042), predicted electron transfer flavoprotein, NAD/FAD-binding domain and ETFP adenine nucleotide-binding domain-like: weak evidence
- fixA (b0041), predicted elecron transfer flavoprotein subunit, ETFP adenine nucleotide-binding domain: weak evidence
- rpsC (b3314), 30S ribosomal subunit protein S3: strong evidence
- nikC (b3478), nickel ABC transporter - membrane subunit: strong evidence
- moaE (b0785), molybdopterin synthase large subunit: weak evidence
- b4699, ncRNA: strong evidence
- moaC (b0783), MoaC monomer: weak evidence
- rpsJ (b3321), 30S ribosomal subunit protein S10: strong evidence
- napG (b2205), ferredoxin-type protein: strong evidence
- napF (b2208), ferredoxin-type protein: strong evidence
- napD (b2207), signal peptide-binding chaperone for NapA: strong evidence
- rpsS (b3316), 30S ribosomal subunit protein S19: strong evidence
- napB (b2203), subunit of periplasmic nitrate reductase, cytochrome c550 protein: strong evidence
- rpsQ (b3311), 30S ribosomal subunit protein S17: strong evidence
- acrE (b3265), AcrEF-TolC multidrug efflux system - membrane fusion protein: strong evidence
- garL (b3126), alpha-dehydro-beta-deoxy-D-glucarate aldolase: strong evidence
- glpT (b2240), glycerol-3-phosphate:phosphate antiporter: weak evidence
- garK (b3124), glycerate kinase I: strong evidence
- nrfF (b4075), activator of formate-dependent nitrite reductase complex: strong evidence
- nrfD (b4073), formate dependent nitrate reductase - NrfD subunit: strong evidence
- nrfE (b4074), formate-dependent nitrite reductase; possible assembly function: strong evidence
- nrfB (b4071), formate-dependent nitrite reductase - penta-heme cytochrome c: strong evidence
- nrfC (b4072), formate-dependent nitrite reductase, 4Fe-4S subunit: strong evidence
- nrfA (b4070), formate dependent nitrite reductase - NrfA subunit: strong evidence
- cadC (b4133), CadC DNA-binding transcriptional activator: weak evidence
- fes (b0585), enterochelin esterase: weak evidence
- ynfH (b1590), oxidoreductase, predicted membrane anchor subunit: strong evidence
- ynfG (b1589), oxidoreductase, predicted Fe-S subunit: strong evidence
- ynfF (b1588), oxidoreductase subunit: strong evidence
- ynfE (b1587), oxidoreductase subunit: strong evidence
- ccmB (b2200), protoheme IX ABC transporter - membrane subunit CcmB: strong evidence
- ravA (b3746), regulatory ATPase: strong evidence
- garP (b3127), galactarate / glucarate / glycerate transporter GarP: strong evidence
- nfeR, DNA-binding transcriptional repressor NfeR: strong evidence
- phoU (b3724), negative regulator of the pho regulon: strong evidence
- viaA (b3745), stimulator of RavA ATPase activity: strong evidence
- idlP, iraD leader peptide: strong evidence
- malP (b3417), maltodextrin phosphorylase monomer: weak evidence
- malQ (b3416), amylomaltase/amylomaltase/amylomaltase: weak evidence
- napH (b2204), ferredoxin-type protein: strong evidence
- gdhA (b1761), GdhA: strong evidence
- rplP (b3313), 50S ribosomal subunit protein L16: strong evidence
- focA (b0904), formate channel FocA: strong evidence
- rpmC (b3312), 50S ribosomal subunit protein L29: strong evidence
- tdcE (b3114), 2-ketobutyrate formate-lyase/pyruvate formate-lyase 4, inactive: weak evidence
- tdcD (b3115), propionate kinase: weak evidence
- tdcG (b4471), L-serine deaminase III: weak evidence
- tdcF (b3113), predicted enamine/imine deaminase: weak evidence
- tdcA (b3118), TdcA DNA-binding transcriptional activator: weak evidence
- tdcC (b3116), serine / threonine:H+ symporter TdcC: weak evidence
- tdcB (b3117), TdcB: weak evidence
- pdeF, cyclic di-GMP phosphodiesterase PdeF: strong evidence
- ccmC (b2199), protoheme IX ABC transporter - membrane subunit CcmC: strong evidence
- uraA (b2497), uracil:H+ symporter UraA: weak evidence
- ydeJ (b1537), conserved protein: weak evidence
- pitA (b3493), phosphate / arsenate:H+ symporter PitA: strong evidence
- narH (b1225), nitrate reductase A, β subunit: strong evidence
- nikB (b3477), nickel ABC transporter - membrane subunit: strong evidence
- nikA (b3476), nickel ABC transporter - periplasmic binding protein: strong evidence
- tap (b1885), methyl-accepting chemotaxis protein Tap: strong evidence
- tar (b1886), methyl-accepting chemotaxis protein Tar: strong evidence
- nikE (b3480), nickel ABC transporter - ATP binding subunit: strong evidence
- pflB (b0903), PflB: strong evidence
- narS, ncRNA: strong evidence
- nikR (b3481), NikR DNA-binding transcriptional repressor, Ni-binding: strong evidence
- narI (b1227), nitrate reductase A, γ subunit: strong evidence
- narK (b1223), nitrate:nitrite antiporter NarK: strong evidence
- narJ (b1226), molybdenum cofactor assembly chaperone subunit (δ subunit) of nitrate reductase 1: strong evidence
- xdhB (b2867), xanthine dehydrogenase subunit, FAD-binding domain: strong evidence
- pepT (b1127), peptidase T: strong evidence
- adhE (b1241), AdhE: weak evidence
- feoB (b3409), Fe2+ transporter FeoB: weak evidence
- feoC (b3410), predicted DNA-binding transcriptional regulator: weak evidence
- feoA (b3408), ferrous iron transport protein A: weak evidence
- dsbE (b2195), thiol:disulfide oxidoreductase CcmG: strong evidence
- b3123, ncRNA: strong evidence
- ackA (b2296), acetate kinase: strong evidence
- ccmH (b2194), CcmH: strong evidence
- xdhA (b2866), xanthine dehydrogenase subunit: strong evidence
- ydhY (b1674), predicted 4Fe-4S ferredoxin-type protein: strong evidence
- ydhX (b1671), predicted 4Fe-4S ferredoxin-type protein: strong evidence
- nrdD (b4238), ribonucleoside-triphosphate reductase: strong evidence
- fumB (b4122), fumarase B monomer: weak evidence
- ydhW (b1672), predicted protein: strong evidence
- ydhV (b1673), predicted oxidoreductase: strong evidence
- narG (b1224), nitrate reductase A, α subunit: strong evidence
- ydhT (b1669), conserved protein: strong evidence
- ssuE (b0937), NAD(P)H-dependent FMN reductase: strong evidence
- ssuD (b0935), alkanesulfonate monooxygenase, FMNH2-dependent: strong evidence
- fhlA (b2731), FhlA transcriptional activator: strong evidence
- glpQ (b2239), GlpQ: weak evidence
- ssuC (b0934), aliphatic sulfonate ABC transporter - membrane subunit: strong evidence
- fdhF (b4079), formate dehydrogenase H: strong evidence
- nrdG (b4237), NrdG: strong evidence
- ssuA (b0936), aliphatic sulfonate ABC transporter - periplasmic binding protein: strong evidence
- ccp, cytochrome c peroxidase: strong evidence
- ssuB (b0933), aliphatic sulfonate ABC transporter - ATP binding subunit: strong evidence
- nrfG (b4076), NrfG: strong evidence
- glpA (b2241), anaerobic glycerol-3-phosphate dehydrogenase subunit A: weak evidence
- glpC (b2243), anaerobic glycerol-3-phosphate dehydrogenase subunit C: weak evidence
- glpB (b2242), anaerobic glycerol-3-phosphate dehydrogenase subunit B: weak evidence
- uxaA (b3091), D-altronate dehydratase: strong evidence
- ansB (b2957), AnsB: strong evidence
- uxaC (b3092), D-glucuronate isomerase/D-galacturonate isomerase: strong evidence

Repressed targets (104):
- norW (b2711), NADH:flavorubredoxin reductase: weak evidence
- acnA (b1276), aconitate hydratase 1: weak evidence
- moeB (b0826), molybdopterin-synthase adenylyltransferase: strong evidence
- moeA (b0827), molybdopterin molybdenumtransferase: strong evidence
- focB (b2492), FocB formate FNT transporter: weak evidence
- aldA (b1415), AldA: weak evidence
- norV (b2710), flavorubredoxin: weak evidence
- hyfJ (b2490), hydrogenase 4 component J, putative protein processing element: weak evidence
- hyfI (b2489), hydrogenase 4, small subunit: weak evidence
- hyfH (b2488), hydrogenase 4, component H: weak evidence
- hyfC (b2483), hydrogenase 4, component C: weak evidence
- fumA (b1612), fumarase A monomer: strong evidence
- hyfE (b2485), hydrogenase 4, component E: weak evidence
- fumC (b1611), fumarase C monomer: strong evidence
- hyfR (b2491), HyfR DNA-binding transcriptional activator: weak evidence
- gadA (b3517), glutamate decarboxylase A subunit: weak evidence
- gadX (b3516), GadX DNA-binding transcriptional dual regulator: weak evidence
- ygbA (b2732), predicted protein: strong evidence
- gadW (b3515), GadW DNA-binding transcriptional dual regulator: weak evidence
- cyoA (b0432), cytochrome bo terminal oxidase subunit II: weak evidence
- ychO (b1220), predicted invasin: strong evidence
- dppA (b3544), dipeptide ABC transporter - periplasmic binding protein: weak evidence
- dppB (b3543), dipeptide ABC transporter - putative membrane subunit: weak evidence
- hemA (b1210), glutamyl-tRNA reductase: strong evidence
- dppD (b3541), dipeptide ABC transporter - putative ATP binding subunit: weak evidence
- dppF (b3540), dipeptide ABC transporter - putative ABC binding subunit: weak evidence
- nuoB (b2287), NADH:ubiquinone oxidoreductase, chain B: strong evidence
- nuoC (b2286), NADH:ubiquinone oxidoreductase, chain CD: strong evidence
- nuoA (b2288), NADH:ubiquinone oxidoreductase, membrane subunit A: strong evidence
- nuoF (b2284), NADH:ubiquinone oxidoreductase, chain F: strong evidence
- nuoG (b2283), NADH:ubiquinone oxidoreductase, chain G: strong evidence
- nuoE (b2285), NADH:ubiquinone oxidoreductase, chain E: strong evidence
- nuoJ (b2280), NADH:ubiquinone oxidoreductase, membrane subunit J: strong evidence
- nuoH (b2282), NADH:ubiquinone oxidoreductase, membrane subunit H: strong evidence
- nuoI (b2281), NADH:ubiquinone oxidoreductase, chain I: strong evidence
- nuoN (b2276), NADH:ubiquinone oxidoreductase, membrane subunit N: strong evidence
- nuoL (b2278), NADH:ubiquinone oxidoreductase, membrane subunit L: strong evidence
- nuoM (b2277), NADH:ubiquinone oxidoreductase, membrane subunit M: strong evidence
- yeiL (b2163), YeiL DNA-binding transcriptional activator: weak evidence
- dppC (b3542), dipeptide ABC transporter - putative membrane subunit: weak evidence
- rplT (b1716), 50S ribosomal subunit protein L20: strong evidence
- rplS (b2606), 50S ribosomal subunit protein L19: strong evidence
- rplM (b3231), 50S ribosomal subunit protein L13: strong evidence
- zwf (b1852), glucose 6-phosphate-1-dehydrogenase: strong evidence
- cyoD (b0429), cytochrome bo terminal oxidase subunit IV: weak evidence
- ytfE (b4209), protein involved in repair of stress-damaged iron-sulfur clusters: strong evidence
- sdhA (b0723), succinate:quinone oxidoreductase, FAD binding protein: strong evidence
- gltD (b3213), glutamate synthase, small subunit: weak evidence
- trmD (b2607), tRNA m1G37 methyltransferase: strong evidence
- prfA (b1211), peptide chain release factor RF1: strong evidence
- sodA (b3908), SodA: weak evidence
- ndh (b1109), NADH:ubiquinone oxidoreductase II: strong evidence
- fnr (b1334), FNR: strong evidence
- ymjE, protein YmjE: weak evidence
- dpiB (b0619), DpiB sensory histidine kinase: weak evidence
- dpiA (b0620), DpiA: weak evidence
- hyfB (b2482), hydrogenase 4, component B: weak evidence
- rimM (b2608), ribosome maturation protein: strong evidence
- gltB (b3212), glutamate synthase, large subunit: weak evidence
- gltF (b3214), periplasmic protein: weak evidence
- citX (b0614), apo-citrate lyase phosphoribosyl-dephospho-CoA transferase: weak evidence
- rpsI (b3230), 30S ribosomal subunit protein S9: strong evidence
- hyfF (b2486), hydrogenase 4, component F: weak evidence
- rpsP (b2609), 30S ribosomal subunit protein S16: strong evidence
- citC (b0618), citrate lyase synthetase: weak evidence
- citD (b0617), citrate lyase, acyl carrier γ subunit: weak evidence
- citE (b0616), citrate lyase, citryl-ACP lyase β subunit: weak evidence
- citF (b0615), citrate lyase, citrate-ACP transferase α subunit: weak evidence
- citG (b0613), triphosphoribosyl-dephospho-CoA synthase: weak evidence
- ompX (b0814), outer membrane protein X: strong evidence
- prmC (b1212), protein-(glutamine-N5) methyltransferase: strong evidence
- sdhD (b0722), succinate:quinone oxidoreductase, membrane protein SdhC: strong evidence
- puuA (b1297), glutamate-putrescine ligase: weak evidence
- hmp (b2552), nitric oxide dioxygenase: strong evidence
- ubiC (b4039), chorismate lyase: weak evidence
- ubiA (b4040), 4-hydroxybenzoate octaprenyltransferase: weak evidence
- puuP (b1296), putrescine:H+ symporter PuuP: weak evidence
- hyfD (b2484), hydrogenase 4, component D: weak evidence
- gnd (b2029), Gnd: strong evidence
- sdhX, ncRNA: strong evidence
- narX (b1222), NarX: strong evidence
- narL (b1221), NarL: strong evidence
- hyfA (b2481), hydrogenase 4, component A: weak evidence
- pheM (b1715), phenylalanyl-tRNA synthetase (pheST) operon leader peptide: strong evidence
- soxR (b4063), SoxR DNA-binding transcriptional dual regulator: strong evidence
- soxS (b4062), SoxS DNA-binding transcriptional dual regulator: strong evidence
- cyoC (b0430), cytochrome bo terminal oxidase subunit III: weak evidence
- sdhB (b0724), succinate:quinone oxidoreductase, iron-sulfur cluster binding protein: strong evidence
- cyoE (b0428), heme O synthase: weak evidence
- purN (b2500), phosphoribosylglycinamide formyltransferase 1: strong evidence
- purM (b2499), PurM: strong evidence
- nac (b1988), Nac DNA-binding transcriptional dual regulator: strong evidence
- cyoB (b0431), cytochrome bo terminal oxidase subunit I: weak evidence
- sdhC (b0721), succinate:quinone oxidoreductase, membrane protein SdhC: strong evidence
- aceF (b0115), AceF: strong evidence
- aceE (b0114), subunit of E1p component of pyruvate dehydrogenase complex: strong evidence
- ysgA (b3830), predicted hydrolase: strong evidence
- hyfG (b2487), hydrogenase 4, large subunit: weak evidence
- nuoK (b2279), NADH:ubiquinone oxidoreductase, membrane subunit K: strong evidence
- sucA (b0726), subunit of E1(0) component of 2-oxoglutarate dehydrogenase: strong evidence
- sucC (b0728), succinyl-CoA synthetase, β subunit: strong evidence
- sucB (b0727), SucB: strong evidence
- sucD (b0729), succinyl-CoA synthetase, α subunit: strong evidence
- tpx (b1324), lipid hydroperoxide peroxidase: weak evidence

Targets with both effects (14):
- aspC (b0928), AspC: strong evidence
- glnD (b0167), [protein-PII] uridylyltransferase: strong evidence
- cydA (b0733), cytochrome bd-I terminal oxidase subunit I: strong evidence
- cydB (b0734), cytochrome bd-I terminal oxidase subunit II: strong evidence
- fdnG (b1474), formate dehydrogenase N, α subunit: strong evidence
- fdnH (b1475), formate dehydrogenase N, β subunit: strong evidence
- fdnI (b1476), formate dehydrogenase N, γ subunit: strong evidence
- amtB (b0451), AmtB: strong evidence
- ompW (b1256), OmpW, outer membrane protein: strong evidence
- grcA (b2579), stress-induced alternate pyruvate formate-lyase subunit: strong evidence
- pdhR (b0113), PdhR DNA-binding transcriptional dual regulator: weak evidence
- lpd (b0116), E3 monomer: strong evidence
- glnK (b0450), GlnK: strong evidence
- arcA (b4401), ArcA transcriptional dual regulator: weak evidence

Regulator gene: b1334, DNA-binding transcriptional dual regulator FNR
